One subsystem of iLB1027_lipid, a genome-scale metabolic model of Phaeodactylum tricornutum CCAP 1055/1: 1121 reactions and 6 genes (part 11 of 11).

1019. Phospholipid: diacylglycerol acyltransferase (20:5(5Z,8Z,11Z,14Z,17Z)/20:5(5Z,8Z,11Z,14Z,17Z)/20:5(5Z,8Z,11Z,14Z,17Z))
   1,2-Diacyl-sn-glycerol(20:5(5Z,8Z,11Z,14Z,17Z)/20:5(5Z,8Z,11Z,14Z,17Z)) + Phosphatidylcholine(18:2(9Z,12Z)/20:5(5Z,8Z,11Z,14Z,17Z)) -> 1-18:2(9Z,12Z)-2-lysophosphatidylcholine + Triacylglycerol (20:5(5Z,8Z,11Z,14Z,17Z)/20:5(5Z,8Z,11Z,14Z,17Z)/20:5(5Z,8Z,11Z,14Z,17Z))  (cytosol)
   Genes: PHATRDRAFT_49702

1020. Phospholipid: diacylglycerol acyltransferase (16:1(9Z)/20:5(5Z,8Z,11Z,14Z,17Z)/20:5(5Z,8Z,11Z,14Z,17Z))
   1,2-Diacyl-sn-glycerol(16:1(9Z)/20:5(5Z,8Z,11Z,14Z,17Z)) + Phosphatidylethanolamine(14:0/20:5(5Z,8Z,11Z,14Z,17Z)) -> 1-Acyl-sn-glycero-3-phosphoethanolamine (n-C14:0) + Triacylglycerol (16:1(9Z)/20:5(5Z,8Z,11Z,14Z,17Z)/20:5(5Z,8Z,11Z,14Z,17Z))  (cytosol)
   Genes: PHATRDRAFT_49702

1021. Phospholipid: diacylglycerol acyltransferase (14:0/20:5(5Z,8Z,11Z,14Z,17Z)/18:3(6Z,9Z,12Z))
   1,2-Diacyl-sn-glycerol(14:0/20:5(5Z,8Z,11Z,14Z,17Z)) + Phosphatidylethanolamine(18:0/18:3(6Z,9Z,12Z)) -> 1-Acyl-sn-glycero-3-phosphoethanolamine (n-C18:0) + Triacylglycerol (14:0/20:5(5Z,8Z,11Z,14Z,17Z)/18:3(6Z,9Z,12Z))  (cytosol)
   Genes: PHATRDRAFT_49702

1022. Phospholipid: diacylglycerol acyltransferase (16:1(9Z)/20:5(5Z,8Z,11Z,14Z,17Z)/20:5(5Z,8Z,11Z,14Z,17Z))
   1,2-Diacyl-sn-glycerol(16:1(9Z)/20:5(5Z,8Z,11Z,14Z,17Z)) + Phosphatidylethanolamine(16:0/20:5(5Z,8Z,11Z,14Z,17Z)) -> 1-Acyl-sn-glycero-3-phosphoethanolamine (n-C16:0) + Triacylglycerol (16:1(9Z)/20:5(5Z,8Z,11Z,14Z,17Z)/20:5(5Z,8Z,11Z,14Z,17Z))  (cytosol)
   Genes: PHATRDRAFT_49702

1023. Phospholipid: diacylglycerol acyltransferase (16:1(9Z)/20:5(5Z,8Z,11Z,14Z,17Z)/20:5(5Z,8Z,11Z,14Z,17Z))
   1,2-Diacyl-sn-glycerol(16:1(9Z)/20:5(5Z,8Z,11Z,14Z,17Z)) + Phosphatidylethanolamine(16:1(9Z)/20:5(5Z,8Z,11Z,14Z,17Z)) -> 1-Acyl-sn-glycero-3-phosphoethanolamine (n-C16:1) + Triacylglycerol (16:1(9Z)/20:5(5Z,8Z,11Z,14Z,17Z)/20:5(5Z,8Z,11Z,14Z,17Z))  (cytosol)
   Genes: PHATRDRAFT_49702

1024. Phospholipid: diacylglycerol acyltransferase (16:1(9Z)/20:5(5Z,8Z,11Z,14Z,17Z)/20:5(5Z,8Z,11Z,14Z,17Z))
   1,2-Diacyl-sn-glycerol(16:1(9Z)/20:5(5Z,8Z,11Z,14Z,17Z)) + Phosphatidylethanolamine(18:0/20:5(5Z,8Z,11Z,14Z,17Z)) -> 1-Acyl-sn-glycero-3-phosphoethanolamine (n-C18:0) + Triacylglycerol (16:1(9Z)/20:5(5Z,8Z,11Z,14Z,17Z)/20:5(5Z,8Z,11Z,14Z,17Z))  (cytosol)
   Genes: PHATRDRAFT_49702

1025. Phospholipid: diacylglycerol acyltransferase (16:1(9Z)/20:5(5Z,8Z,11Z,14Z,17Z)/20:5(5Z,8Z,11Z,14Z,17Z))
   1,2-Diacyl-sn-glycerol(16:1(9Z)/20:5(5Z,8Z,11Z,14Z,17Z)) + Phosphatidylethanolamine(18:1(9Z)/20:5(5Z,8Z,11Z,14Z,17Z)) -> 1-Acyl-sn-glycero-3-phosphoethanolamine (n-C18:1) + Triacylglycerol (16:1(9Z)/20:5(5Z,8Z,11Z,14Z,17Z)/20:5(5Z,8Z,11Z,14Z,17Z))  (cytosol)
   Genes: PHATRDRAFT_49702

1026. Phospholipid: diacylglycerol acyltransferase (16:1(9Z)/20:5(5Z,8Z,11Z,14Z,17Z)/20:5(5Z,8Z,11Z,14Z,17Z))
   1,2-Diacyl-sn-glycerol(16:1(9Z)/20:5(5Z,8Z,11Z,14Z,17Z)) + Phosphatidylethanolamine(20:5(5Z,8Z,11Z,14Z,17Z)/20:5(5Z,8Z,11Z,14Z,17Z)) -> 1-20:5(5Z,8Z,11Z,14Z,17Z)-2-lysophosphatidylethanolamine + Triacylglycerol (16:1(9Z)/20:5(5Z,8Z,11Z,14Z,17Z)/20:5(5Z,8Z,11Z,14Z,17Z))  (cytosol)
   Genes: PHATRDRAFT_49702

1027. Phospholipid: diacylglycerol acyltransferase (20:5(5Z,8Z,11Z,14Z,17Z)/20:5(5Z,8Z,11Z,14Z,17Z)/20:5(5Z,8Z,11Z,14Z,17Z))
   1,2-Diacyl-sn-glycerol(20:5(5Z,8Z,11Z,14Z,17Z)/20:5(5Z,8Z,11Z,14Z,17Z)) + Phosphatidylethanolamine(14:0/20:5(5Z,8Z,11Z,14Z,17Z)) -> 1-Acyl-sn-glycero-3-phosphoethanolamine (n-C14:0) + Triacylglycerol (20:5(5Z,8Z,11Z,14Z,17Z)/20:5(5Z,8Z,11Z,14Z,17Z)/20:5(5Z,8Z,11Z,14Z,17Z))  (cytosol)
   Genes: PHATRDRAFT_49702

1028. Phospholipid: diacylglycerol acyltransferase (20:5(5Z,8Z,11Z,14Z,17Z)/20:5(5Z,8Z,11Z,14Z,17Z)/20:5(5Z,8Z,11Z,14Z,17Z))
   1,2-Diacyl-sn-glycerol(20:5(5Z,8Z,11Z,14Z,17Z)/20:5(5Z,8Z,11Z,14Z,17Z)) + Phosphatidylethanolamine(16:0/20:5(5Z,8Z,11Z,14Z,17Z)) -> 1-Acyl-sn-glycero-3-phosphoethanolamine (n-C16:0) + Triacylglycerol (20:5(5Z,8Z,11Z,14Z,17Z)/20:5(5Z,8Z,11Z,14Z,17Z)/20:5(5Z,8Z,11Z,14Z,17Z))  (cytosol)
   Genes: PHATRDRAFT_49702

1029. Phospholipid: diacylglycerol acyltransferase (20:5(5Z,8Z,11Z,14Z,17Z)/20:5(5Z,8Z,11Z,14Z,17Z)/20:5(5Z,8Z,11Z,14Z,17Z))
   1,2-Diacyl-sn-glycerol(20:5(5Z,8Z,11Z,14Z,17Z)/20:5(5Z,8Z,11Z,14Z,17Z)) + Phosphatidylethanolamine(16:1(9Z)/20:5(5Z,8Z,11Z,14Z,17Z)) -> 1-Acyl-sn-glycero-3-phosphoethanolamine (n-C16:1) + Triacylglycerol (20:5(5Z,8Z,11Z,14Z,17Z)/20:5(5Z,8Z,11Z,14Z,17Z)/20:5(5Z,8Z,11Z,14Z,17Z))  (cytosol)
   Genes: PHATRDRAFT_49702

1030. Phospholipid: diacylglycerol acyltransferase (20:5(5Z,8Z,11Z,14Z,17Z)/20:5(5Z,8Z,11Z,14Z,17Z)/20:5(5Z,8Z,11Z,14Z,17Z))
   1,2-Diacyl-sn-glycerol(20:5(5Z,8Z,11Z,14Z,17Z)/20:5(5Z,8Z,11Z,14Z,17Z)) + Phosphatidylethanolamine(18:0/20:5(5Z,8Z,11Z,14Z,17Z)) -> 1-Acyl-sn-glycero-3-phosphoethanolamine (n-C18:0) + Triacylglycerol (20:5(5Z,8Z,11Z,14Z,17Z)/20:5(5Z,8Z,11Z,14Z,17Z)/20:5(5Z,8Z,11Z,14Z,17Z))  (cytosol)
   Genes: PHATRDRAFT_49702

1031. Phospholipid: diacylglycerol acyltransferase (20:5(5Z,8Z,11Z,14Z,17Z)/20:5(5Z,8Z,11Z,14Z,17Z)/20:5(5Z,8Z,11Z,14Z,17Z))
   1,2-Diacyl-sn-glycerol(20:5(5Z,8Z,11Z,14Z,17Z)/20:5(5Z,8Z,11Z,14Z,17Z)) + Phosphatidylethanolamine(18:1(9Z)/20:5(5Z,8Z,11Z,14Z,17Z)) -> 1-Acyl-sn-glycero-3-phosphoethanolamine (n-C18:1) + Triacylglycerol (20:5(5Z,8Z,11Z,14Z,17Z)/20:5(5Z,8Z,11Z,14Z,17Z)/20:5(5Z,8Z,11Z,14Z,17Z))  (cytosol)
   Genes: PHATRDRAFT_49702

1032. Phospholipid: diacylglycerol acyltransferase (20:5(5Z,8Z,11Z,14Z,17Z)/20:5(5Z,8Z,11Z,14Z,17Z)/20:5(5Z,8Z,11Z,14Z,17Z))
   1,2-Diacyl-sn-glycerol(20:5(5Z,8Z,11Z,14Z,17Z)/20:5(5Z,8Z,11Z,14Z,17Z)) + Phosphatidylethanolamine(20:5(5Z,8Z,11Z,14Z,17Z)/20:5(5Z,8Z,11Z,14Z,17Z)) -> 1-20:5(5Z,8Z,11Z,14Z,17Z)-2-lysophosphatidylethanolamine + Triacylglycerol (20:5(5Z,8Z,11Z,14Z,17Z)/20:5(5Z,8Z,11Z,14Z,17Z)/20:5(5Z,8Z,11Z,14Z,17Z))  (cytosol)
   Genes: PHATRDRAFT_49702

1033. Phospholipid: diacylglycerol acyltransferase (20:5(5Z,8Z,11Z,14Z,17Z)/20:5(5Z,8Z,11Z,14Z,17Z)/20:5(5Z,8Z,11Z,14Z,17Z))
   1,2-Diacyl-sn-glycerol(20:5(5Z,8Z,11Z,14Z,17Z)/20:5(5Z,8Z,11Z,14Z,17Z)) + Phosphatidylethanolamine(22:6(4Z,7Z,10Z,13Z,16Z,19Z)/20:5(5Z,8Z,11Z,14Z,17Z)) -> 1-22:6(4Z,7Z,10Z,13Z,16Z,19Z)-2-lysophosphatidylethanolamine + Triacylglycerol (20:5(5Z,8Z,11Z,14Z,17Z)/20:5(5Z,8Z,11Z,14Z,17Z)/20:5(5Z,8Z,11Z,14Z,17Z))  (cytosol)
   Genes: PHATRDRAFT_49702

1034. Phospholipid: diacylglycerol acyltransferase (20:5(5Z,8Z,11Z,14Z,17Z)/20:5(5Z,8Z,11Z,14Z,17Z)/20:5(5Z,8Z,11Z,14Z,17Z))
   1,2-Diacyl-sn-glycerol(20:5(5Z,8Z,11Z,14Z,17Z)/20:5(5Z,8Z,11Z,14Z,17Z)) + Phosphatidylethanolamine(18:2(9Z,12Z)/20:5(5Z,8Z,11Z,14Z,17Z)) -> 1-18:2(9Z,12Z)-2-lysophosphatidylethanolamine + Triacylglycerol (20:5(5Z,8Z,11Z,14Z,17Z)/20:5(5Z,8Z,11Z,14Z,17Z)/20:5(5Z,8Z,11Z,14Z,17Z))  (cytosol)
   Genes: PHATRDRAFT_49702

1035. Phospholipid: diacylglycerol acyltransferase (14:0/20:5(5Z,8Z,11Z,14Z,17Z)/18:3(6Z,9Z,12Z))
   1,2-Diacyl-sn-glycerol(14:0/20:5(5Z,8Z,11Z,14Z,17Z)) + Phosphatidylethanolamine(18:2(9Z,12Z)/18:3(6Z,9Z,12Z)) -> 1-18:2(9Z,12Z)-2-lysophosphatidylethanolamine + Triacylglycerol (14:0/20:5(5Z,8Z,11Z,14Z,17Z)/18:3(6Z,9Z,12Z))  (cytosol)
   Genes: PHATRDRAFT_49702

1036. Phospholipid: diacylglycerol acyltransferase (14:0/20:5(5Z,8Z,11Z,14Z,17Z)/18:3(6Z,9Z,12Z))
   1,2-Diacyl-sn-glycerol(14:0/20:5(5Z,8Z,11Z,14Z,17Z)) + Phosphatidylethanolamine(18:1(9Z)/18:3(6Z,9Z,12Z)) -> 1-Acyl-sn-glycero-3-phosphoethanolamine (n-C18:1) + Triacylglycerol (14:0/20:5(5Z,8Z,11Z,14Z,17Z)/18:3(6Z,9Z,12Z))  (cytosol)
   Genes: PHATRDRAFT_49702

1037. Phospholipid: diacylglycerol acyltransferase (14:0/20:5(5Z,8Z,11Z,14Z,17Z)/18:3(6Z,9Z,12Z))
   1,2-Diacyl-sn-glycerol(14:0/20:5(5Z,8Z,11Z,14Z,17Z)) + Phosphatidylethanolamine(20:5(5Z,8Z,11Z,14Z,17Z)/18:3(6Z,9Z,12Z)) -> 1-20:5(5Z,8Z,11Z,14Z,17Z)-2-lysophosphatidylethanolamine + Triacylglycerol (14:0/20:5(5Z,8Z,11Z,14Z,17Z)/18:3(6Z,9Z,12Z))  (cytosol)
   Genes: PHATRDRAFT_49702

1038. Acyl-ACP: diacylglycerol acyltransferase (16:1(9Z)/16:0/18:1(9Z))
   1,2-Diacyl-sn-glycerol(16:1(9Z)/16:0) + Cis-octadec-11-enoyl-[acyl-carrier protein] (n-C18:1) -> Acyl carrier protein + Triacylglycerol (16:1(9Z)/16:0/18:1(9Z))  (chloroplast)
   Genes: PHATRDRAFT_43469

1039. Acyl-ACP: diacylglycerol acyltransferase (16:1(9Z)/16:1(9Z)/16:0)
   1,2-Diacyl-sn-glycerol (dihexadec-9-enoyl, n-C16:1) + Palmitoyl-ACP (n-C16:0ACP) -> Acyl carrier protein + Triacylglycerol (16:1(9Z)/16:1(9Z)/16:0)  (chloroplast)
   Genes: PHATRDRAFT_43469

1040. Acyl-ACP: diacylglycerol acyltransferase (16:1(9Z)/16:1(9Z)/16:1(9Z))
   1,2-Diacyl-sn-glycerol (dihexadec-9-enoyl, n-C16:1) + Cis-hexadec-9-enoyl-[acyl-carrier protein] (n-C16:1) -> Acyl carrier protein + Triacylglycerol (16:1(9Z)/16:1(9Z)/16:1(9Z))  (chloroplast)
   Genes: PHATRDRAFT_43469

1041. Acyl-ACP: diacylglycerol acyltransferase (16:1(9Z)/16:1(9Z)/18:1(9Z))
   1,2-Diacyl-sn-glycerol (dihexadec-9-enoyl, n-C16:1) + Cis-octadec-11-enoyl-[acyl-carrier protein] (n-C18:1) -> Acyl carrier protein + Triacylglycerol (16:1(9Z)/16:1(9Z)/18:1(9Z))  (chloroplast)
   Genes: PHATRDRAFT_43469

1042. Acyl-ACP: diacylglycerol acyltransferase (18:1(9Z)/16:0/16:0)
   1,2-Diacyl-sn-glycerol (1-(9Z)-octadecenoyl,2-hexadecanoyl, 18:1(9Z)/16:0) + Palmitoyl-ACP (n-C16:0ACP) -> Acyl carrier protein + Triacylglycerol (18:1(9Z)/16:0/16:0)  (chloroplast)
   Genes: PHATRDRAFT_43469

1043. Acyl-ACP: diacylglycerol acyltransferase (18:1(9Z)/16:0/16:1(9Z))
   1,2-Diacyl-sn-glycerol (1-(9Z)-octadecenoyl,2-hexadecanoyl, 18:1(9Z)/16:0) + Cis-hexadec-9-enoyl-[acyl-carrier protein] (n-C16:1) -> Acyl carrier protein + Triacylglycerol (18:1(9Z)/16:0/16:1(9Z))  (chloroplast)
   Genes: PHATRDRAFT_43469

1044. Acyl-ACP: diacylglycerol acyltransferase (18:1(9Z)/16:1(9Z)/16:1(9Z))
   1,2-Diacyl-sn-glycerol (1-(9Z)-octadecenoyl,2-(9Z)-hexadecenoyl, 18:1(9Z)/16:1(9Z)) + Cis-hexadec-9-enoyl-[acyl-carrier protein] (n-C16:1) -> Acyl carrier protein + Triacylglycerol (18:1(9Z)/16:1(9Z)/16:1(9Z))  (chloroplast)
   Genes: PHATRDRAFT_43469

1045. Acyl-ACP: diacylglycerol acyltransferase (18:1(9Z)/16:1(9Z)/18:1(9Z))
   1,2-Diacyl-sn-glycerol (1-(9Z)-octadecenoyl,2-(9Z)-hexadecenoyl, 18:1(9Z)/16:1(9Z)) + Cis-octadec-11-enoyl-[acyl-carrier protein] (n-C18:1) -> Acyl carrier protein + Triacylglycerol (18:1(9Z)/16:1(9Z)/18:1(9Z))  (chloroplast)
   Genes: PHATRDRAFT_43469

1046. Acyl-COA: diacylglycerol acyltransferase (16:1(9Z)/22:6(4Z,7Z,10Z,13Z,16Z,19Z)/16:4(6Z,9Z,12Z,15Z))
   1,2-Diacyl-sn-glycerol(16:1(9Z)/22:6(4Z,7Z,10Z,13Z,16Z,19Z)) + (6Z,9Z,12Z,15Z)-hexadecatetraenoyl-CoA (C16:4) -> CoA + Triacylglycerol (16:1(9Z)/22:6(4Z,7Z,10Z,13Z,16Z,19Z)/16:4(6Z,9Z,12Z,15Z))  (cytosol)
   Genes: PHATRDRAFT_9794

1047. Acyl-COA: diacylglycerol acyltransferase (22:6(4Z,7Z,10Z,13Z,16Z,19Z)/20:5(5Z,8Z,11Z,14Z,17Z)/16:4(6Z,9Z,12Z,15Z))
   1,2-Diacyl-sn-glycerol(22:6(4Z,7Z,10Z,13Z,16Z,19Z)/20:5(5Z,8Z,11Z,14Z,17Z)) + (6Z,9Z,12Z,15Z)-hexadecatetraenoyl-CoA (C16:4) -> CoA + Triacylglycerol (22:6(4Z,7Z,10Z,13Z,16Z,19Z)/20:5(5Z,8Z,11Z,14Z,17Z)/16:4(6Z,9Z,12Z,15Z))  (cytosol)
   Genes: PHATRDRAFT_9794

1048. Acyl-COA: diacylglycerol acyltransferase (14:0/20:5(5Z,8Z,11Z,14Z,17Z)/16:4(6Z,9Z,12Z,15Z))
   1,2-Diacyl-sn-glycerol(14:0/20:5(5Z,8Z,11Z,14Z,17Z)) + (6Z,9Z,12Z,15Z)-hexadecatetraenoyl-CoA (C16:4) -> CoA + Triacylglycerol (14:0/20:5(5Z,8Z,11Z,14Z,17Z)/16:4(6Z,9Z,12Z,15Z))  (cytosol)
   Genes: PHATRDRAFT_9794

1049. Acyl-COA: diacylglycerol acyltransferase (16:1(9Z)/20:5(5Z,8Z,11Z,14Z,17Z)/16:4(6Z,9Z,12Z,15Z))
   1,2-Diacyl-sn-glycerol(16:1(9Z)/20:5(5Z,8Z,11Z,14Z,17Z)) + (6Z,9Z,12Z,15Z)-hexadecatetraenoyl-CoA (C16:4) -> CoA + Triacylglycerol (16:1(9Z)/20:5(5Z,8Z,11Z,14Z,17Z)/16:4(6Z,9Z,12Z,15Z))  (cytosol)
   Genes: PHATRDRAFT_9794

1050. Acyl-COA: diacylglycerol acyltransferase (20:5(5Z,8Z,11Z,14Z,17Z)/20:5(5Z,8Z,11Z,14Z,17Z)/16:4(6Z,9Z,12Z,15Z))
   1,2-Diacyl-sn-glycerol(20:5(5Z,8Z,11Z,14Z,17Z)/20:5(5Z,8Z,11Z,14Z,17Z)) + (6Z,9Z,12Z,15Z)-hexadecatetraenoyl-CoA (C16:4) -> CoA + Triacylglycerol (20:5(5Z,8Z,11Z,14Z,17Z)/20:5(5Z,8Z,11Z,14Z,17Z)/16:4(6Z,9Z,12Z,15Z))  (cytosol)
   Genes: PHATRDRAFT_9794

1051. Acyl-COA: diacylglycerol acyltransferase (16:1(9Z)/20:5(5Z,8Z,11Z,14Z,17Z)/16:3(6Z,9Z,12Z))
   1,2-Diacyl-sn-glycerol(16:1(9Z)/20:5(5Z,8Z,11Z,14Z,17Z)) + (6Z,9Z,12Z)-hexadecatrienoyl-CoA (C16:3) -> CoA + Triacylglycerol (16:1(9Z)/20:5(5Z,8Z,11Z,14Z,17Z)/16:3(6Z,9Z,12Z))  (cytosol)
   Genes: PHATRDRAFT_9794

1052. Acyl-COA: diacylglycerol acyltransferase (20:5(5Z,8Z,11Z,14Z,17Z)/20:5(5Z,8Z,11Z,14Z,17Z)/16:3(6Z,9Z,12Z))
   1,2-Diacyl-sn-glycerol(20:5(5Z,8Z,11Z,14Z,17Z)/20:5(5Z,8Z,11Z,14Z,17Z)) + (6Z,9Z,12Z)-hexadecatrienoyl-CoA (C16:3) -> CoA + Triacylglycerol (20:5(5Z,8Z,11Z,14Z,17Z)/20:5(5Z,8Z,11Z,14Z,17Z)/16:3(6Z,9Z,12Z))  (cytosol)
   Genes: PHATRDRAFT_9794

1053. Acyl-ACP: diacylglycerol acyltransferase (16:1(9Z)/16:0/16:0)
   1,2-Diacyl-sn-glycerol(16:1(9Z)/16:0) + Palmitoyl-ACP (n-C16:0ACP) -> Acyl carrier protein + Triacylglycerol (16:1(9Z)/16:0/16:0)  (chloroplast)
   Genes: PHATRDRAFT_43469

1054. Acyl-CoA: diacylglycerol acyltransferase (14:0/16:1(9Z)/16:1(9Z))
   1,2-Diacyl-sn-glycerol(14:0/16:1(9Z)) + Hexadecenoyl-CoA (n-C16:1CoA) -> CoA + Triacylglycerol (14:0/16:1(9Z)/16:1(9Z))  (cytosol)
   Genes: PHATRDRAFT_9794 or PHATRDRAFT_49462 or PHATRDRAFT_49544 or PHATRDRAFT_31662

1055. Acyl-CoA: diacylglycerol acyltransferase (14:0/16:1(9Z)/16:0)
   1,2-Diacyl-sn-glycerol(14:0/16:1(9Z)) + Palmitoyl-CoA (n-C16:0CoA) -> CoA + Triacylglycerol (14:0/16:1(9Z)/16:0)  (cytosol)
   Genes: PHATRDRAFT_9794 or PHATRDRAFT_49462 or PHATRDRAFT_49544 or PHATRDRAFT_31662

1056. Acyl-CoA: diacylglycerol acyltransferase (16:1(9Z)/16:0/16:0)
   1,2-Diacyl-sn-glycerol(16:1(9Z)/16:0) + Palmitoyl-CoA (n-C16:0CoA) -> CoA + Triacylglycerol (16:1(9Z)/16:0/16:0)  (cytosol)
   Genes: PHATRDRAFT_9794 or PHATRDRAFT_49462 or PHATRDRAFT_49544 or PHATRDRAFT_31662

1057. Acyl-CoA: diacylglycerol acyltransferase (16:1(9Z)/16:0/20:5(5Z,8Z,11Z,14Z,17Z))
   1,2-Diacyl-sn-glycerol(16:1(9Z)/16:0) + Timnodonyl coenzyme A -> CoA + Triacylglycerol (16:1(9Z)/16:0/20:5(5Z,8Z,11Z,14Z,17Z))  (cytosol)
   Genes: PHATRDRAFT_9794 or PHATRDRAFT_49462 or PHATRDRAFT_49544 or PHATRDRAFT_31662

1058. Phospholipid: diacylglycerol acyltransferase (14:0/16:1(9Z)/16:1(9Z))
   1,2-Diacyl-sn-glycerol(14:0/16:1(9Z)) + Phosphatidylcholine(14:0/16:1(9Z)) -> 1-14:0-2-lysophosphatidylcholine + Triacylglycerol (14:0/16:1(9Z)/16:1(9Z))  (cytosol)
   Genes: PHATRDRAFT_49702

1059. Phospholipid: diacylglycerol acyltransferase (14:0/16:1(9Z)/16:1(9Z))
   1,2-Diacyl-sn-glycerol(14:0/16:1(9Z)) + Phosphatidylcholine(16:0/16:1(9Z)) -> 1-16:0-2-lysophosphatidylcholine + Triacylglycerol (14:0/16:1(9Z)/16:1(9Z))  (cytosol)
   Genes: PHATRDRAFT_49702

1060. Phospholipid: diacylglycerol acyltransferase (14:0/16:1(9Z)/16:1(9Z))
   1,2-Diacyl-sn-glycerol(14:0/16:1(9Z)) + Phosphatidylcholine(16:1(9Z)/16:1(9Z)) -> 1-16:1(9Z)-2-lysophosphatidylcholine + Triacylglycerol (14:0/16:1(9Z)/16:1(9Z))  (cytosol)
   Genes: PHATRDRAFT_49702

1061. Phospholipid: diacylglycerol acyltransferase (14:0/16:1(9Z)/16:1(9Z))
   1,2-Diacyl-sn-glycerol(14:0/16:1(9Z)) + Phosphatidylcholine(18:0/16:1(9Z)) -> 1-18:0-2-lysophosphatidylcholine + Triacylglycerol (14:0/16:1(9Z)/16:1(9Z))  (cytosol)
   Genes: PHATRDRAFT_49702

1062. Phospholipid: diacylglycerol acyltransferase (14:0/16:1(9Z)/16:1(9Z))
   1,2-Diacyl-sn-glycerol(14:0/16:1(9Z)) + Phosphatidylcholine(18:1(9Z)/16:1(9Z)) -> 1-18:1(9Z)-2-lysophosphatidylcholine + Triacylglycerol (14:0/16:1(9Z)/16:1(9Z))  (cytosol)
   Genes: PHATRDRAFT_49702

1063. Phospholipid: diacylglycerol acyltransferase (14:0/16:1(9Z)/16:1(9Z))
   1,2-Diacyl-sn-glycerol(14:0/16:1(9Z)) + Phosphatidylcholine(20:5(5Z,8Z,11Z,14Z,17Z)/16:1(9Z)) -> 1-20:5(5Z,8Z,11Z,14Z,17Z)-2-lysophosphatidylcholine + Triacylglycerol (14:0/16:1(9Z)/16:1(9Z))  (cytosol)
   Genes: PHATRDRAFT_49702

1064. Phospholipid: diacylglycerol acyltransferase (14:0/16:1(9Z)/16:1(9Z))
   1,2-Diacyl-sn-glycerol(14:0/16:1(9Z)) + Phosphatidylcholine(22:6(4Z,7Z,10Z,13Z,16Z,19Z)/16:1(9Z)) -> 1-22:6(4Z,7Z,10Z,13Z,16Z,19Z)-2-lysophosphatidylcholine + Triacylglycerol (14:0/16:1(9Z)/16:1(9Z))  (cytosol)
   Genes: PHATRDRAFT_49702

1065. Phospholipid: diacylglycerol acyltransferase (14:0/16:1(9Z)/16:1(9Z))
   1,2-Diacyl-sn-glycerol(14:0/16:1(9Z)) + Phosphatidylcholine(18:2(9Z,12Z)/16:1(9Z)) -> 1-18:2(9Z,12Z)-2-lysophosphatidylcholine + Triacylglycerol (14:0/16:1(9Z)/16:1(9Z))  (cytosol)
   Genes: PHATRDRAFT_49702

1066. Phospholipid: diacylglycerol acyltransferase (14:0/16:1(9Z)/16:1(9Z))
   1,2-Diacyl-sn-glycerol(14:0/16:1(9Z)) + Phosphatidylethanolamine(14:0/16:1(9Z)) -> 1-Acyl-sn-glycero-3-phosphoethanolamine (n-C14:0) + Triacylglycerol (14:0/16:1(9Z)/16:1(9Z))  (cytosol)
   Genes: PHATRDRAFT_49702

1067. Phospholipid: diacylglycerol acyltransferase (14:0/16:1(9Z)/16:1(9Z))
   1,2-Diacyl-sn-glycerol(14:0/16:1(9Z)) + Phosphatidylethanolamine(16:0/16:1(9Z)) -> 1-Acyl-sn-glycero-3-phosphoethanolamine (n-C16:0) + Triacylglycerol (14:0/16:1(9Z)/16:1(9Z))  (cytosol)
   Genes: PHATRDRAFT_49702

1068. Phospholipid: diacylglycerol acyltransferase (14:0/16:1(9Z)/16:1(9Z))
   1,2-Diacyl-sn-glycerol(14:0/16:1(9Z)) + Phosphatidylethanolamine (dihexadec-9enoyl, n-C16:1) -> 1-Acyl-sn-glycero-3-phosphoethanolamine (n-C16:1) + Triacylglycerol (14:0/16:1(9Z)/16:1(9Z))  (cytosol)
   Genes: PHATRDRAFT_49702

1069. Phospholipid: diacylglycerol acyltransferase (14:0/16:1(9Z)/16:1(9Z))
   1,2-Diacyl-sn-glycerol(14:0/16:1(9Z)) + Phosphatidylethanolamine(18:0/16:1(9Z)) -> 1-Acyl-sn-glycero-3-phosphoethanolamine (n-C18:0) + Triacylglycerol (14:0/16:1(9Z)/16:1(9Z))  (cytosol)
   Genes: PHATRDRAFT_49702

1070. Phospholipid: diacylglycerol acyltransferase (14:0/16:1(9Z)/16:1(9Z))
   1,2-Diacyl-sn-glycerol(14:0/16:1(9Z)) + Phosphatidylethanolamine(18:1(9Z)/16:1(9Z)) -> 1-Acyl-sn-glycero-3-phosphoethanolamine (n-C18:1) + Triacylglycerol (14:0/16:1(9Z)/16:1(9Z))  (cytosol)
   Genes: PHATRDRAFT_49702

1071. Phospholipid: diacylglycerol acyltransferase (14:0/16:1(9Z)/16:1(9Z))
   1,2-Diacyl-sn-glycerol(14:0/16:1(9Z)) + Phosphatidylethanolamine(20:5(5Z,8Z,11Z,14Z,17Z)/16:1(9Z)) -> 1-20:5(5Z,8Z,11Z,14Z,17Z)-2-lysophosphatidylethanolamine + Triacylglycerol (14:0/16:1(9Z)/16:1(9Z))  (cytosol)
   Genes: PHATRDRAFT_49702

1072. Phospholipid: diacylglycerol acyltransferase (14:0/16:1(9Z)/16:1(9Z))
   1,2-Diacyl-sn-glycerol(14:0/16:1(9Z)) + Phosphatidylethanolamine(22:6(4Z,7Z,10Z,13Z,16Z,19Z)/16:1(9Z)) -> 1-22:6(4Z,7Z,10Z,13Z,16Z,19Z)-2-lysophosphatidylethanolamine + Triacylglycerol (14:0/16:1(9Z)/16:1(9Z))  (cytosol)
   Genes: PHATRDRAFT_49702

1073. Phospholipid: diacylglycerol acyltransferase (14:0/16:1(9Z)/16:1(9Z))
   1,2-Diacyl-sn-glycerol(14:0/16:1(9Z)) + Phosphatidylethanolamine(18:2(9Z,12Z)/16:1(9Z)) -> 1-18:2(9Z,12Z)-2-lysophosphatidylethanolamine + Triacylglycerol (14:0/16:1(9Z)/16:1(9Z))  (cytosol)
   Genes: PHATRDRAFT_49702

1074. Phospholipid: diacylglycerol acyltransferase (14:0/16:1(9Z)/16:0)
   1,2-Diacyl-sn-glycerol(14:0/16:1(9Z)) + Phosphatidylcholine(14:0/16:0) -> 1-14:0-2-lysophosphatidylcholine + Triacylglycerol (14:0/16:1(9Z)/16:0)  (cytosol)
   Genes: PHATRDRAFT_49702

1075. Phospholipid: diacylglycerol acyltransferase (14:0/16:1(9Z)/16:0)
   1,2-Diacyl-sn-glycerol(14:0/16:1(9Z)) + Phosphatidylcholine(16:0/16:0) -> 1-16:0-2-lysophosphatidylcholine + Triacylglycerol (14:0/16:1(9Z)/16:0)  (cytosol)
   Genes: PHATRDRAFT_49702

1076. Phospholipid: diacylglycerol acyltransferase (14:0/16:1(9Z)/16:0)
   1,2-Diacyl-sn-glycerol(14:0/16:1(9Z)) + Phosphatidylcholine(16:1(9Z)/16:0) -> 1-16:1(9Z)-2-lysophosphatidylcholine + Triacylglycerol (14:0/16:1(9Z)/16:0)  (cytosol)
   Genes: PHATRDRAFT_49702

1077. Phospholipid: diacylglycerol acyltransferase (14:0/16:1(9Z)/16:0)
   1,2-Diacyl-sn-glycerol(14:0/16:1(9Z)) + Phosphatidylcholine(18:0/16:0) -> 1-18:0-2-lysophosphatidylcholine + Triacylglycerol (14:0/16:1(9Z)/16:0)  (cytosol)
   Genes: PHATRDRAFT_49702

1078. Phospholipid: diacylglycerol acyltransferase (14:0/16:1(9Z)/16:0)
   1,2-Diacyl-sn-glycerol(14:0/16:1(9Z)) + Phosphatidylcholine(18:1(9Z)/16:0) -> 1-18:1(9Z)-2-lysophosphatidylcholine + Triacylglycerol (14:0/16:1(9Z)/16:0)  (cytosol)
   Genes: PHATRDRAFT_49702

1079. Phospholipid: diacylglycerol acyltransferase (14:0/16:1(9Z)/16:0)
   1,2-Diacyl-sn-glycerol(14:0/16:1(9Z)) + Phosphatidylcholine(20:5(5Z,8Z,11Z,14Z,17Z)/16:0) -> 1-20:5(5Z,8Z,11Z,14Z,17Z)-2-lysophosphatidylcholine + Triacylglycerol (14:0/16:1(9Z)/16:0)  (cytosol)
   Genes: PHATRDRAFT_49702

1080. Phospholipid: diacylglycerol acyltransferase (14:0/16:1(9Z)/16:0)
   1,2-Diacyl-sn-glycerol(14:0/16:1(9Z)) + Phosphatidylcholine(22:6(4Z,7Z,10Z,13Z,16Z,19Z)/16:0) -> 1-22:6(4Z,7Z,10Z,13Z,16Z,19Z)-2-lysophosphatidylcholine + Triacylglycerol (14:0/16:1(9Z)/16:0)  (cytosol)
   Genes: PHATRDRAFT_49702

1081. Phospholipid: diacylglycerol acyltransferase (14:0/16:1(9Z)/16:0)
   1,2-Diacyl-sn-glycerol(14:0/16:1(9Z)) + Phosphatidylcholine(18:2(9Z,12Z)/16:0) -> 1-18:2(9Z,12Z)-2-lysophosphatidylcholine + Triacylglycerol (14:0/16:1(9Z)/16:0)  (cytosol)
   Genes: PHATRDRAFT_49702

1082. Phospholipid: diacylglycerol acyltransferase (14:0/16:1(9Z)/16:0)
   1,2-Diacyl-sn-glycerol(14:0/16:1(9Z)) + Phosphatidylethanolamine(14:0/16:0) -> 1-Acyl-sn-glycero-3-phosphoethanolamine (n-C14:0) + Triacylglycerol (14:0/16:1(9Z)/16:0)  (cytosol)
   Genes: PHATRDRAFT_49702

1083. Phospholipid: diacylglycerol acyltransferase (14:0/16:1(9Z)/16:0)
   1,2-Diacyl-sn-glycerol(14:0/16:1(9Z)) + Phosphatidylethanolamine (dihexadecanoyl, n-C16:0) -> 1-Acyl-sn-glycero-3-phosphoethanolamine (n-C16:0) + Triacylglycerol (14:0/16:1(9Z)/16:0)  (cytosol)
   Genes: PHATRDRAFT_49702

1084. Phospholipid: diacylglycerol acyltransferase (14:0/16:1(9Z)/16:0)
   1,2-Diacyl-sn-glycerol(14:0/16:1(9Z)) + Phosphatidylethanolamine(16:1(9Z)/16:0) -> 1-Acyl-sn-glycero-3-phosphoethanolamine (n-C16:1) + Triacylglycerol (14:0/16:1(9Z)/16:0)  (cytosol)
   Genes: PHATRDRAFT_49702

1085. Phospholipid: diacylglycerol acyltransferase (14:0/16:1(9Z)/16:0)
   1,2-Diacyl-sn-glycerol(14:0/16:1(9Z)) + Phosphatidylethanolamine(18:0/16:0) -> 1-Acyl-sn-glycero-3-phosphoethanolamine (n-C18:0) + Triacylglycerol (14:0/16:1(9Z)/16:0)  (cytosol)
   Genes: PHATRDRAFT_49702

1086. Phospholipid: diacylglycerol acyltransferase (14:0/16:1(9Z)/16:0)
   1,2-Diacyl-sn-glycerol(14:0/16:1(9Z)) + Phosphatidylethanolamine(18:1(9Z)/16:0) -> 1-Acyl-sn-glycero-3-phosphoethanolamine (n-C18:1) + Triacylglycerol (14:0/16:1(9Z)/16:0)  (cytosol)
   Genes: PHATRDRAFT_49702

1087. Phospholipid: diacylglycerol acyltransferase (14:0/16:1(9Z)/16:0)
   1,2-Diacyl-sn-glycerol(14:0/16:1(9Z)) + Phosphatidylethanolamine(20:5(5Z,8Z,11Z,14Z,17Z)/16:0) -> 1-20:5(5Z,8Z,11Z,14Z,17Z)-2-lysophosphatidylethanolamine + Triacylglycerol (14:0/16:1(9Z)/16:0)  (cytosol)
   Genes: PHATRDRAFT_49702

1088. Phospholipid: diacylglycerol acyltransferase (14:0/16:1(9Z)/16:0)
   1,2-Diacyl-sn-glycerol(14:0/16:1(9Z)) + Phosphatidylethanolamine(22:6(4Z,7Z,10Z,13Z,16Z,19Z)/16:0) -> 1-22:6(4Z,7Z,10Z,13Z,16Z,19Z)-2-lysophosphatidylethanolamine + Triacylglycerol (14:0/16:1(9Z)/16:0)  (cytosol)
   Genes: PHATRDRAFT_49702

1089. Phospholipid: diacylglycerol acyltransferase (14:0/16:1(9Z)/16:0)
   1,2-Diacyl-sn-glycerol(14:0/16:1(9Z)) + Phosphatidylethanolamine(18:2(9Z,12Z)/16:0) -> 1-18:2(9Z,12Z)-2-lysophosphatidylethanolamine + Triacylglycerol (14:0/16:1(9Z)/16:0)  (cytosol)
   Genes: PHATRDRAFT_49702

1090. Phospholipid: diacylglycerol acyltransferase (16:1(9Z)/16:0/16:0)
   1,2-Diacyl-sn-glycerol(16:1(9Z)/16:0) + Phosphatidylcholine(14:0/16:0) -> 1-14:0-2-lysophosphatidylcholine + Triacylglycerol (16:1(9Z)/16:0/16:0)  (cytosol)
   Genes: PHATRDRAFT_49702

1091. Phospholipid: diacylglycerol acyltransferase (16:1(9Z)/16:0/16:0)
   1,2-Diacyl-sn-glycerol(16:1(9Z)/16:0) + Phosphatidylcholine(16:0/16:0) -> 1-16:0-2-lysophosphatidylcholine + Triacylglycerol (16:1(9Z)/16:0/16:0)  (cytosol)
   Genes: PHATRDRAFT_49702

1092. Phospholipid: diacylglycerol acyltransferase (16:1(9Z)/16:0/16:0)
   1,2-Diacyl-sn-glycerol(16:1(9Z)/16:0) + Phosphatidylcholine(16:1(9Z)/16:0) -> 1-16:1(9Z)-2-lysophosphatidylcholine + Triacylglycerol (16:1(9Z)/16:0/16:0)  (cytosol)
   Genes: PHATRDRAFT_49702

1093. Phospholipid: diacylglycerol acyltransferase (16:1(9Z)/16:0/16:0)
   1,2-Diacyl-sn-glycerol(16:1(9Z)/16:0) + Phosphatidylcholine(18:0/16:0) -> 1-18:0-2-lysophosphatidylcholine + Triacylglycerol (16:1(9Z)/16:0/16:0)  (cytosol)
   Genes: PHATRDRAFT_49702

1094. Phospholipid: diacylglycerol acyltransferase (16:1(9Z)/16:0/16:0)
   1,2-Diacyl-sn-glycerol(16:1(9Z)/16:0) + Phosphatidylcholine(18:1(9Z)/16:0) -> 1-18:1(9Z)-2-lysophosphatidylcholine + Triacylglycerol (16:1(9Z)/16:0/16:0)  (cytosol)
   Genes: PHATRDRAFT_49702

1095. Phospholipid: diacylglycerol acyltransferase (16:1(9Z)/16:0/16:0)
   1,2-Diacyl-sn-glycerol(16:1(9Z)/16:0) + Phosphatidylcholine(20:5(5Z,8Z,11Z,14Z,17Z)/16:0) -> 1-20:5(5Z,8Z,11Z,14Z,17Z)-2-lysophosphatidylcholine + Triacylglycerol (16:1(9Z)/16:0/16:0)  (cytosol)
   Genes: PHATRDRAFT_49702

1096. Phospholipid: diacylglycerol acyltransferase (16:1(9Z)/16:0/16:0)
   1,2-Diacyl-sn-glycerol(16:1(9Z)/16:0) + Phosphatidylcholine(22:6(4Z,7Z,10Z,13Z,16Z,19Z)/16:0) -> 1-22:6(4Z,7Z,10Z,13Z,16Z,19Z)-2-lysophosphatidylcholine + Triacylglycerol (16:1(9Z)/16:0/16:0)  (cytosol)
   Genes: PHATRDRAFT_49702

1097. Phospholipid: diacylglycerol acyltransferase (16:1(9Z)/16:0/16:0)
   1,2-Diacyl-sn-glycerol(16:1(9Z)/16:0) + Phosphatidylcholine(18:2(9Z,12Z)/16:0) -> 1-18:2(9Z,12Z)-2-lysophosphatidylcholine + Triacylglycerol (16:1(9Z)/16:0/16:0)  (cytosol)
   Genes: PHATRDRAFT_49702

1098. Phospholipid: diacylglycerol acyltransferase (16:1(9Z)/16:0/16:0)
   1,2-Diacyl-sn-glycerol(16:1(9Z)/16:0) + Phosphatidylethanolamine(14:0/16:0) -> 1-Acyl-sn-glycero-3-phosphoethanolamine (n-C14:0) + Triacylglycerol (16:1(9Z)/16:0/16:0)  (cytosol)
   Genes: PHATRDRAFT_49702

1099. Phospholipid: diacylglycerol acyltransferase (16:1(9Z)/16:0/16:0)
   1,2-Diacyl-sn-glycerol(16:1(9Z)/16:0) + Phosphatidylethanolamine (dihexadecanoyl, n-C16:0) -> 1-Acyl-sn-glycero-3-phosphoethanolamine (n-C16:0) + Triacylglycerol (16:1(9Z)/16:0/16:0)  (cytosol)
   Genes: PHATRDRAFT_49702

1100. Phospholipid: diacylglycerol acyltransferase (16:1(9Z)/16:0/16:0)
   1,2-Diacyl-sn-glycerol(16:1(9Z)/16:0) + Phosphatidylethanolamine(16:1(9Z)/16:0) -> 1-Acyl-sn-glycero-3-phosphoethanolamine (n-C16:1) + Triacylglycerol (16:1(9Z)/16:0/16:0)  (cytosol)
   Genes: PHATRDRAFT_49702

1101. Phospholipid: diacylglycerol acyltransferase (16:1(9Z)/16:0/16:0)
   1,2-Diacyl-sn-glycerol(16:1(9Z)/16:0) + Phosphatidylethanolamine(18:0/16:0) -> 1-Acyl-sn-glycero-3-phosphoethanolamine (n-C18:0) + Triacylglycerol (16:1(9Z)/16:0/16:0)  (cytosol)
   Genes: PHATRDRAFT_49702

1102. Phospholipid: diacylglycerol acyltransferase (16:1(9Z)/16:0/16:0)
   1,2-Diacyl-sn-glycerol(16:1(9Z)/16:0) + Phosphatidylethanolamine(18:1(9Z)/16:0) -> 1-Acyl-sn-glycero-3-phosphoethanolamine (n-C18:1) + Triacylglycerol (16:1(9Z)/16:0/16:0)  (cytosol)
   Genes: PHATRDRAFT_49702

1103. Phospholipid: diacylglycerol acyltransferase (16:1(9Z)/16:0/16:0)
   1,2-Diacyl-sn-glycerol(16:1(9Z)/16:0) + Phosphatidylethanolamine(20:5(5Z,8Z,11Z,14Z,17Z)/16:0) -> 1-20:5(5Z,8Z,11Z,14Z,17Z)-2-lysophosphatidylethanolamine + Triacylglycerol (16:1(9Z)/16:0/16:0)  (cytosol)
   Genes: PHATRDRAFT_49702

1104. Phospholipid: diacylglycerol acyltransferase (16:1(9Z)/16:0/16:0)
   1,2-Diacyl-sn-glycerol(16:1(9Z)/16:0) + Phosphatidylethanolamine(22:6(4Z,7Z,10Z,13Z,16Z,19Z)/16:0) -> 1-22:6(4Z,7Z,10Z,13Z,16Z,19Z)-2-lysophosphatidylethanolamine + Triacylglycerol (16:1(9Z)/16:0/16:0)  (cytosol)
   Genes: PHATRDRAFT_49702

1105. Phospholipid: diacylglycerol acyltransferase (16:1(9Z)/16:0/16:0)
   1,2-Diacyl-sn-glycerol(16:1(9Z)/16:0) + Phosphatidylethanolamine(18:2(9Z,12Z)/16:0) -> 1-18:2(9Z,12Z)-2-lysophosphatidylethanolamine + Triacylglycerol (16:1(9Z)/16:0/16:0)  (cytosol)
   Genes: PHATRDRAFT_49702

1106. Phospholipid: diacylglycerol acyltransferase (16:1(9Z)/16:0/20:5(5Z,8Z,11Z,14Z,17Z))
   1,2-Diacyl-sn-glycerol(16:1(9Z)/16:0) + Phosphatidylcholine(14:0/20:5(5Z,8Z,11Z,14Z,17Z)) -> 1-14:0-2-lysophosphatidylcholine + Triacylglycerol (16:1(9Z)/16:0/20:5(5Z,8Z,11Z,14Z,17Z))  (cytosol)
   Genes: PHATRDRAFT_49702

1107. Phospholipid: diacylglycerol acyltransferase (16:1(9Z)/16:0/20:5(5Z,8Z,11Z,14Z,17Z))
   1,2-Diacyl-sn-glycerol(16:1(9Z)/16:0) + Phosphatidylcholine(16:0/20:5(5Z,8Z,11Z,14Z,17Z)) -> 1-16:0-2-lysophosphatidylcholine + Triacylglycerol (16:1(9Z)/16:0/20:5(5Z,8Z,11Z,14Z,17Z))  (cytosol)
   Genes: PHATRDRAFT_49702

1108. Phospholipid: diacylglycerol acyltransferase (16:1(9Z)/16:0/20:5(5Z,8Z,11Z,14Z,17Z))
   1,2-Diacyl-sn-glycerol(16:1(9Z)/16:0) + Phosphatidylcholine(16:1(9Z)/20:5(5Z,8Z,11Z,14Z,17Z)) -> 1-16:1(9Z)-2-lysophosphatidylcholine + Triacylglycerol (16:1(9Z)/16:0/20:5(5Z,8Z,11Z,14Z,17Z))  (cytosol)
   Genes: PHATRDRAFT_49702

1109. Phospholipid: diacylglycerol acyltransferase (16:1(9Z)/16:0/20:5(5Z,8Z,11Z,14Z,17Z))
   1,2-Diacyl-sn-glycerol(16:1(9Z)/16:0) + Phosphatidylcholine(18:0/20:5(5Z,8Z,11Z,14Z,17Z)) -> 1-18:0-2-lysophosphatidylcholine + Triacylglycerol (16:1(9Z)/16:0/20:5(5Z,8Z,11Z,14Z,17Z))  (cytosol)
   Genes: PHATRDRAFT_49702

1110. Phospholipid: diacylglycerol acyltransferase (16:1(9Z)/16:0/20:5(5Z,8Z,11Z,14Z,17Z))
   1,2-Diacyl-sn-glycerol(16:1(9Z)/16:0) + Phosphatidylcholine(18:1(9Z)/20:5(5Z,8Z,11Z,14Z,17Z)) -> 1-18:1(9Z)-2-lysophosphatidylcholine + Triacylglycerol (16:1(9Z)/16:0/20:5(5Z,8Z,11Z,14Z,17Z))  (cytosol)
   Genes: PHATRDRAFT_49702

1111. Phospholipid: diacylglycerol acyltransferase (16:1(9Z)/16:0/20:5(5Z,8Z,11Z,14Z,17Z))
   1,2-Diacyl-sn-glycerol(16:1(9Z)/16:0) + Phosphatidylcholine(20:5(5Z,8Z,11Z,14Z,17Z)/20:5(5Z,8Z,11Z,14Z,17Z)) -> 1-20:5(5Z,8Z,11Z,14Z,17Z)-2-lysophosphatidylcholine + Triacylglycerol (16:1(9Z)/16:0/20:5(5Z,8Z,11Z,14Z,17Z))  (cytosol)
   Genes: PHATRDRAFT_49702

1112. Phospholipid: diacylglycerol acyltransferase (16:1(9Z)/16:0/20:5(5Z,8Z,11Z,14Z,17Z))
   1,2-Diacyl-sn-glycerol(16:1(9Z)/16:0) + Phosphatidylcholine(22:6(4Z,7Z,10Z,13Z,16Z,19Z)/20:5(5Z,8Z,11Z,14Z,17Z)) -> 1-22:6(4Z,7Z,10Z,13Z,16Z,19Z)-2-lysophosphatidylcholine + Triacylglycerol (16:1(9Z)/16:0/20:5(5Z,8Z,11Z,14Z,17Z))  (cytosol)
   Genes: PHATRDRAFT_49702

1113. Phospholipid: diacylglycerol acyltransferase (16:1(9Z)/16:0/20:5(5Z,8Z,11Z,14Z,17Z))
   1,2-Diacyl-sn-glycerol(16:1(9Z)/16:0) + Phosphatidylcholine(18:2(9Z,12Z)/20:5(5Z,8Z,11Z,14Z,17Z)) -> 1-18:2(9Z,12Z)-2-lysophosphatidylcholine + Triacylglycerol (16:1(9Z)/16:0/20:5(5Z,8Z,11Z,14Z,17Z))  (cytosol)
   Genes: PHATRDRAFT_49702

1114. Phospholipid: diacylglycerol acyltransferase (16:1(9Z)/16:0/20:5(5Z,8Z,11Z,14Z,17Z))
   1,2-Diacyl-sn-glycerol(16:1(9Z)/16:0) + Phosphatidylethanolamine(14:0/20:5(5Z,8Z,11Z,14Z,17Z)) -> 1-Acyl-sn-glycero-3-phosphoethanolamine (n-C14:0) + Triacylglycerol (16:1(9Z)/16:0/20:5(5Z,8Z,11Z,14Z,17Z))  (cytosol)
   Genes: PHATRDRAFT_49702

1115. Phospholipid: diacylglycerol acyltransferase (16:1(9Z)/16:0/20:5(5Z,8Z,11Z,14Z,17Z))
   1,2-Diacyl-sn-glycerol(16:1(9Z)/16:0) + Phosphatidylethanolamine(16:0/20:5(5Z,8Z,11Z,14Z,17Z)) -> 1-Acyl-sn-glycero-3-phosphoethanolamine (n-C16:0) + Triacylglycerol (16:1(9Z)/16:0/20:5(5Z,8Z,11Z,14Z,17Z))  (cytosol)
   Genes: PHATRDRAFT_49702

1116. Phospholipid: diacylglycerol acyltransferase (16:1(9Z)/16:0/20:5(5Z,8Z,11Z,14Z,17Z))
   1,2-Diacyl-sn-glycerol(16:1(9Z)/16:0) + Phosphatidylethanolamine(16:1(9Z)/20:5(5Z,8Z,11Z,14Z,17Z)) -> 1-Acyl-sn-glycero-3-phosphoethanolamine (n-C16:1) + Triacylglycerol (16:1(9Z)/16:0/20:5(5Z,8Z,11Z,14Z,17Z))  (cytosol)
   Genes: PHATRDRAFT_49702

1117. Phospholipid: diacylglycerol acyltransferase (16:1(9Z)/16:0/20:5(5Z,8Z,11Z,14Z,17Z))
   1,2-Diacyl-sn-glycerol(16:1(9Z)/16:0) + Phosphatidylethanolamine(18:0/20:5(5Z,8Z,11Z,14Z,17Z)) -> 1-Acyl-sn-glycero-3-phosphoethanolamine (n-C18:0) + Triacylglycerol (16:1(9Z)/16:0/20:5(5Z,8Z,11Z,14Z,17Z))  (cytosol)
   Genes: PHATRDRAFT_49702

1118. Phospholipid: diacylglycerol acyltransferase (16:1(9Z)/16:0/20:5(5Z,8Z,11Z,14Z,17Z))
   1,2-Diacyl-sn-glycerol(16:1(9Z)/16:0) + Phosphatidylethanolamine(18:1(9Z)/20:5(5Z,8Z,11Z,14Z,17Z)) -> 1-Acyl-sn-glycero-3-phosphoethanolamine (n-C18:1) + Triacylglycerol (16:1(9Z)/16:0/20:5(5Z,8Z,11Z,14Z,17Z))  (cytosol)
   Genes: PHATRDRAFT_49702

1119. Phospholipid: diacylglycerol acyltransferase (16:1(9Z)/16:0/20:5(5Z,8Z,11Z,14Z,17Z))
   1,2-Diacyl-sn-glycerol(16:1(9Z)/16:0) + Phosphatidylethanolamine(20:5(5Z,8Z,11Z,14Z,17Z)/20:5(5Z,8Z,11Z,14Z,17Z)) -> 1-20:5(5Z,8Z,11Z,14Z,17Z)-2-lysophosphatidylethanolamine + Triacylglycerol (16:1(9Z)/16:0/20:5(5Z,8Z,11Z,14Z,17Z))  (cytosol)
   Genes: PHATRDRAFT_49702

1120. Phospholipid: diacylglycerol acyltransferase (16:1(9Z)/16:0/20:5(5Z,8Z,11Z,14Z,17Z))
   1,2-Diacyl-sn-glycerol(16:1(9Z)/16:0) + Phosphatidylethanolamine(22:6(4Z,7Z,10Z,13Z,16Z,19Z)/20:5(5Z,8Z,11Z,14Z,17Z)) -> 1-22:6(4Z,7Z,10Z,13Z,16Z,19Z)-2-lysophosphatidylethanolamine + Triacylglycerol (16:1(9Z)/16:0/20:5(5Z,8Z,11Z,14Z,17Z))  (cytosol)
   Genes: PHATRDRAFT_49702

1121. Phospholipid: diacylglycerol acyltransferase (16:1(9Z)/16:0/20:5(5Z,8Z,11Z,14Z,17Z))
   1,2-Diacyl-sn-glycerol(16:1(9Z)/16:0) + Phosphatidylethanolamine(18:2(9Z,12Z)/20:5(5Z,8Z,11Z,14Z,17Z)) -> 1-18:2(9Z,12Z)-2-lysophosphatidylethanolamine + Triacylglycerol (16:1(9Z)/16:0/20:5(5Z,8Z,11Z,14Z,17Z))  (cytosol)
   Genes: PHATRDRAFT_49702

Subsystem: Triacylglycerol biosynthesis